1,2-Diacyl-3-[3-(alpha-D-N-acetylneuraminyl)-beta-D-galactosyl]-sn-glycerol
KEGG compound C04872

## Properties
Formula: C22H33NO18R2

## Reactions
CMP-N-acetylneuraminate + 1,2-Diacyl-3-beta-D-galactosyl-sn-glycerol <=> CMP + 1,2-Diacyl-3-[3-(alpha-D-N-acetylneuraminyl)-beta-D-galactosyl]-sn-glycerol (R03468, EC 2.4.3.5)

## Pathways
Glycerolipid metabolism (map00561)

## Classification
Lipids > GL  Glycerolipids > GL05 Glycosyldiradylglycerols > GL0501 Glycosyldiacylglycerols

## Cross-references
PubChem: 7424
ChEBI: 16599
